Organism: Homo sapiens
Source: DisGeNet, disease

Members (4):
- FGF23, GALNT3, KL, PTH

Category: Hyperphosphatemia (disorder)